N-nitroso(di-n-propyl)amine
Homo sapiens, Comparative Toxicogenomics Database, MeSH C013161

Interactions in context:
- CYB5A protein promotes the reaction [CYP2A6 protein results in increased activity of N-nitroso(di-n-propyl)amine] (PMID 15728263)
- CYB5A protein promotes the reaction [CYP2E1 protein results in increased activity of N-nitroso(di-n-propyl)amine] (PMID 15728263)
- [CYP2E1 protein co-treated with POR protein co-treated with CYB5B protein] results in increased susceptibility to N-nitroso(di-n-propyl)amine (PMID 11733072)
- CYP2A6 protein affects the metabolism of and results in increased activity of N-nitroso(di-n-propyl)amine (PMID 11600130)
- CYP2A6 protein affects the metabolism of N-nitroso(di-n-propyl)amine (PMID 10910959)
- CYP2A6 protein results in increased activity of N-nitroso(di-n-propyl)amine (PMID 15728263)
- CYP2B6 protein affects the metabolism of N-nitroso(di-n-propyl)amine (PMID 10910959)
- CYP2E1 protein affects the metabolism of N-nitroso(di-n-propyl)amine (PMID 10910959)
- [CYP2E1 protein co-treated with POR protein] results in increased susceptibility to N-nitroso(di-n-propyl)amine (PMID 11035158)
- CYP2E1 protein results in increased activity of N-nitroso(di-n-propyl)amine (PMID 15728263)
- CYP3A4 protein affects the metabolism of N-nitroso(di-n-propyl)amine (PMID 10910959)
- CYP3A4 protein results in decreased nitrosation of N-nitroso(di-n-propyl)amine (PMID 10910959)
